Organism: Homo sapiens

Complexes listed under this subunit:
1. [this subunit] x4 [PDB; PDB:3rbg]

Subunit: CRTAM